AMOTL2 (angiomotin like 2)
Signalling relations curated in SPIKE. Organism: Homo sapiens.

Interacts with: MPP1 (IP) [PMID 16189514]; NDC80 (IP) [PMID 16189514]; MAD1L1 (IP) [PMID 16713569]; GCC1 (IP) [PMID 16713569]; KRT15 (IP) [PMID 16189514]; KRT20 (IP) [PMID 16189514]; GNG11 (IP) [PMID 16189514]; FXR2 (IP) [PMID 16713569]